prostaglandin C2 = prostaglandin B2
Rhea reaction RHEA:50544

Left side:
- prostaglandin C2 [prostaglandin C2(1−)]: CHEBI:133392; formula C20H29O4, charge -1; SMILES CCCCC[C@H](O)/C=C/C1=CCC(=O)[C@@H]1C/C=C\CCCC(=O)[O-]
Right side:
- prostaglandin B2 [prostaglandin B2(1−)]: CHEBI:133391; formula C20H29O4, charge -1; SMILES CCCCC[C@H](O)/C=C/C1=C(C/C=C\CCCC(=O)[O-])C(=O)CC1
Reaction SMILES (left to right): CCCCC[C@H](O)/C=C/C1=CCC(=O)[C@@H]1C/C=C\CCCC(=O)[O-]>>CCCCC[C@H](O)/C=C/C1=C(C/C=C\CCCC(=O)[O-])C(=O)CC1
Status: approved, chemically balanced.
Cross-references: Reactome R-HSA-2161735.4

Literature: PMID:5002702, PMID:1137404, PMID:4420472, PMID:4824819, PMID:234423
